Organism: Streptococcus pyogenes serotype M3 (strain SSI-1)

Sub-pathway: L-glutamate 5-semialdehyde from L-glutamate
Step 1 of 2: Glutamate 5-kinase, gene proB (SPs0457), UniProt P0DD23, EC 2.7.2.11
  L-glutamate + ATP = L-glutamyl 5-phosphate + ADP [RHEA:14877]
  Location: Cytoplasm
  Evidence for the pathway: by sequence model
Step 2 of 2: Gamma-glutamyl phosphate reductase, gene proA (SPs0458), UniProt P0DD21, EC 1.2.1.41
  L-glutamate 5-semialdehyde + phosphate + NADP(+) = L-glutamyl 5-phosphate + NADPH + H(+) [RHEA:19541]
  Location: Cytoplasm
  Evidence for the pathway: by sequence model

Pathway: L-proline biosynthesis (amino-acid biosynthesis) in Streptococcus pyogenes serotype M3 (strain SSI-1).
